Relations of Homo sapiens MAP3K11 in PhosphoSitePlus, through Pathway Commons

MAP3K11 controls phosphorylation of GLI1 [PMID 34052323]; MAP2K3 [PMID 8622669, 9003778, 9162092, 11971971, 12761204, 17438131 and 25 more]; MAP2K4 [PMID 9003778, 9162092, 10727406, 11053428, 11335711, 11971971 and 21 more]; PAK1 [PMID 15561713, 16574378, 19574218, 19664994, 19690332, 19764811 and 16 more]; PIN1 [PMID 22566623, 27251275, 34048060, 34052323]; PRKAA1 [PMID 12391032, 12944390, 14511394, 14532170, 14614828, 14985505 and 110 more].
MAP3K11 has its phosphorylation controlled by AKT1 [PMID 12458207, 20145118, 25204656, 26152725, 33875576]; CDK1 [PMID 18691976, 19369195, 22115753, 22617229, 23186163, 23749302 and 3 more]; CDK2 [PMID 11969422, 20097925, 23312004, 24719451, 35843311]; GSK3B [PMID 11969422, 17711861, 18669648, 18691976, 19369195, 19690332 and 12 more]; LATS1 [PMID 25204656, 33875576]; MAP4K1 [PMID 11053428, 16831194, 18851832, 21965325, 35843311]; MAP4K4 [PMID 17924679, 18691976, 23312004, 34511598]; MAPK3 [PMID 11969422, 18691976, 19369195, 20071362, 20097925, 23312004 and 5 more].